Candidate Homo sapiens genes, from OCR of the figure and alias matching: TSC2, TSC1, RHEB

Caption: mTOR Signaling Pathway
Paper: New Insights into mTOR Signal Pathways in Ovarian-Related Diseases: Polycystic Ovary Syndrome and Ovarian Cancer. Ai Ling Liu, et al. Asian Pac J Cancer Prev. 2016;17(12):5087-5094. PMC5454641, F1
Pathway figure: mTOR Signaling Pathway
